MON1B (Homo sapiens): relations recorded in Comparative Toxicogenomics Database
Gene-to-gene relations here were derived automatically, often by joining two papers through a shared chemical. They need not mean that one gene acts on the other.

MON1B is affected by 17beta-hydroxy-5alpha-androstan-3-one [PMID 29581250]; CGP 52608 [PMID 28238834]; FR900359 [PMID 37730182]; Selenium [PMID 19244175]; aflatoxin B1 [PMID 27153756]; caffeine [PMID 35688186]; coumarin [PMID 35688186]; diazinon [PMID 22964155]; ivermectin [PMID 32959892]; ozone [PMID 35430440]; sodium arsenite [PMID 20371982]; theophylline [PMID 18951874]; urethane [PMID 28818685]; valproic acid [PMID 23179753, 25979313, 29154799].
MON1B is in a complex with RORA.